Relations of Homo sapiens SNTN in Comparative Toxicogenomics Database, through Pathway Commons

SNTN is affected by benzo[a]pyrene [PMID 27901495]; perfluorononanoic acid [PMID 25812627]; perfluorooctane-1-sulfonic acid [PMID 25812627].